Organism: Arabidopsis thaliana
Source: ATRM (Arabidopsis Transcriptional Regulatory Map)

Activated targets (1):
- ERF1 (AT3G23240), ethylene response factor 1: PMID 16682641

Regulon: EIL2 regulon
Regulator gene: AT5G21120, ETHYLENE-INSENSITIVE3-like 2
